Organism: Cupriavidus metallidurans (strain ATCC 43123 / DSM 2839 / NBRC 102507 / CH34) (Ralstonia metallidurans)

Sub-pathway: 5-amino-1-(5-phospho-D-ribosyl)imidazole-4-carboxamide from 5-amino-1-(5-phospho-D-ribosyl)imidazole-4-carboxylate
Step 1 of 2: Phosphoribosylaminoimidazole-succinocarboxamide synthase, gene purC (Rmet_0504), UniProt Q1LR36, EC 6.3.2.6
  5-amino-1-(5-phospho-D-ribosyl)imidazole-4-carboxylate + L-aspartate + ATP = (2S)-2-[5-amino-1-(5-phospho-beta-D-ribosyl)imidazole-4-carboxamido]succinate + ADP + phosphate + 2 H(+) [RHEA:22628]
  Evidence for the pathway: by sequence model

Sub-pathway: 5-formamido-1-(5-phospho-D-ribosyl)imidazole-4-carboxamide from 5-amino-1-(5-phospho-D-ribosyl)imidazole-4-carboxamide (10-formyl THF route)
Step 1 of 1: Bifunctional purine biosynthesis protein PurH, gene purH (Rmet_0427), UniProt Q1LRB3, EC 2.1.2.3, 3.5.4.10
  (6R)-10-formyltetrahydrofolate + 5-amino-1-(5-phospho-beta-D-ribosyl)imidazole-4-carboxamide = 5-formamido-1-(5-phospho-D-ribosyl)imidazole-4-carboxamide + (6S)-5,6,7,8-tetrahydrofolate [RHEA:22192]
  IMP + H2O = 5-formamido-1-(5-phospho-D-ribosyl)imidazole-4-carboxamide [RHEA:18445]
  Evidence for the pathway: by sequence model

Sub-pathway: IMP from 5-formamido-1-(5-phospho-D-ribosyl)imidazole-4-carboxamide
Step 1 of 1: Bifunctional purine biosynthesis protein PurH, gene purH (Rmet_0427), UniProt Q1LRB3, EC 2.1.2.3, 3.5.4.10
  (6R)-10-formyltetrahydrofolate + 5-amino-1-(5-phospho-beta-D-ribosyl)imidazole-4-carboxamide = 5-formamido-1-(5-phospho-D-ribosyl)imidazole-4-carboxamide + (6S)-5,6,7,8-tetrahydrofolate [RHEA:22192]
  IMP + H2O = 5-formamido-1-(5-phospho-D-ribosyl)imidazole-4-carboxamide [RHEA:18445]
  Evidence for the pathway: by sequence model

Sub-pathway: N(2)-formyl-N(1)-(5-phospho-D-ribosyl)glycinamide from N(1)-(5-phospho-D-ribosyl)glycinamide (formate route)
Step 1 of 1: Formate-dependent phosphoribosylglycinamide formyltransferase, gene purT (Rmet_1820), UniProt Q1LMC7, EC 6.3.1.21
  N(1)-(5-phospho-beta-D-ribosyl)glycinamide + formate + ATP => N(2)-formyl-N(1)-(5-phospho-beta-D-ribosyl)glycinamide + ADP + phosphate + H(+) [RHEA:24829]
  Evidence for the pathway: by sequence model

Sub-pathway: 5-amino-1-(5-phospho-D-ribosyl)imidazole from N(2)-formyl-N(1)-(5-phospho-D-ribosyl)glycinamide
Step 2 of 2: Phosphoribosylformylglycinamidine cyclo-ligase, gene purM (Rmet_2911), UniProt Q1LJ92, EC 6.3.3.1
  2-formamido-N(1)-(5-O-phospho-beta-D-ribosyl)acetamidine + ATP = 5-amino-1-(5-phospho-beta-D-ribosyl)imidazole + ADP + phosphate + H(+) [RHEA:23032]
  Location: Cytoplasm
  Evidence for the pathway: by sequence model

Pathway: IMP biosynthesis via de novo pathway (purine metabolism) in Cupriavidus metallidurans (strain ATCC 43123 / DSM 2839 / NBRC 102507 / CH34) (Ralstonia metallidurans).
